MORF4L1: innate immunity interactions
Curated in InnateDB. Organism: Homo sapiens.

- APP physically associates with MORF4L1 (physical association). protein array, PMID 21832049